Organism: Bradyrhizobium sp. (strain ORS 278)

Sub-pathway: GMP from XMP (L-Gln route)
Step 1 of 1: GMP synthase [glutamine-hydrolyzing], gene guaA (BRADO3169), UniProt A4YSU1, EC 6.3.5.2
  XMP + L-glutamine + ATP + H2O = GMP + L-glutamate + AMP + diphosphate + 2 H(+) [RHEA:11680]
  Evidence for the pathway: by sequence model

Pathway: GMP biosynthesis (purine metabolism) in Bradyrhizobium sp. (strain ORS 278).
